dicrotophos
Homo sapiens, Comparative Toxicogenomics Database, MeSH C000944

Dicrotophos results in decreased expression of mRNA:
- A1BG, AADAC, AADAT, AAGAB, AAMDC, AASDH, AASDHPPT, ABCA11P, ABCB1, ABCB7, ABCD3, ABCE1, ABHD10, ABHD13, ABHD5, ABRAXAS1, ABRAXAS2, ABTB1, ACADM, ACAT1, ACAT2, ACBD7, ACER3, ACOT13, ACP1, ACSL3, ACSM1, ACSM2A, ACSM2B, ACSM3, ACSS3, ACTL6A, ACTR3, ACTR6, ADAM10, ADAM17, ADH4, ADH5, ADK, ADSL, ADSS2, AFP, AFTPH, AGA, AGGF1, AGL, AGPAT5, AGPS, AGR2, AGTPBP1, AIDA, AIG1, AIMP1, AKAP10, AKAP7, AKAP9, AKR1C3, AKR1D1, AKTIP, ALB, ALCAM, ALDH1A1, ALDH3A2, ALDH7A1, ALG11, ALG14, ALG5, ALG6, ALG8, AMD1, AMN, ANAPC10, ANAPC11, ANAPC13, ANAPC16, ANAPC4, ANGPTL1, ANGPTL3, ANKMY2, ANKRA2, ANKRD12, ANKRD20A12P, ANKRD26, ANKRD46, ANKRD49, ANKRD9, ANLN, ANP32E, ANTKMT, ANXA2, ANXA4, AOX1, AP1AR, AP5M1, APH1B, APIP, APOA4, APOA5, APOH, APOOL, APPBP2, APTX, AQP11, AQP3, ARFGEF1, ARFIP1, ARG2, ARHGAP12, ARHGAP18, ARHGAP5, ARID4A, ARL1, ARL14EP, ARL15, ARL16, ARL3, ARL4A, ARL6IP1, ARL6IP5, ARLN, ARMC1, ARMC8, ARMCX5, ARMCX6, ARPC3, ARPC5, ARPC5L, ARSI, ART4, ARV1, ASAH1, ASB9, ASCC1, ASF1A, ASNS, ASNSD1, ASPHD1, ASPM, ASTE1, ATAD1, ATAD2, ATF1, ATF2, ATF6, ATG12, ATG16L2, ATG4C, ATG5, ATM, ATMIN (PMID 28302478)
- ATP11B, ATP11C, ATP23, ATP5F1C, ATP5F1E, ATP5MJ, ATP5MK, ATP5PB, ATP5PD, ATP6AP2, ATP6V0E1, ATP6V1D, ATP6V1E1, ATPAF1, ATR, ATXN3, AUH, B2M, B4GALNT4, BAAT, BACH1, BAD, BBS10, BBS12, BBS4, BBS7, BCAP29, BCAS2, BCCIP, BCLAF1, BDH2, BET1, BEX1, BEX3, BIRC2, BIRC3, BKGD, BLM, BLOC1S2, BLOC1S6, BLVRA, BMPR1A, BNIP2, BNIP3L, BORA, BORCS7, BPGM, BPNT1, BRIP1, BRIX1, BRK1, BRMS1L, BRWD1, BST2, BTBD1, BTBD10, BTF3L4, BTG3, BUB1, BZW1, C10orf88, C11orf58, C12orf75, C12orf76, C14orf119, HDIP1, C18orf32, C19orf33, C1GALT1, C1GALT1C1, C1GALT1C1L, C1orf52, C21orf91, C2CD5, C2orf15, C2orf69, C2orf76, C3orf38, C4BPA, C4BPB, C4orf33, C5, C8A, C9orf72, C9orf78, CAB39, CAB39L, CADPS2, CALM2, CALML4, CAMLG, CAND1, CAPN2, CAPN7, CAPZA1, CAPZA2, CASD1, CASP1, CASP3, CASP4, CASP6, CBR4, CBX3, CCAR1, CCDC126, CCDC13, CCDC138, CCDC14, CCDC150, CCDC18, CCDC25, CCDC28A, CCDC32, CCDC34, CCDC59, CCDC66, CCDC68, CCDC77, CCDC82, CCDC90B, CCDC91, CCNB1, CCNB1IP1, CCNC, CCNDBP1, CCNG1, CCNG2, CCNH, CCNT2, CCPG1, CCT2, CCT5, CCT6A, CCT8, CD163L1, CD46, CD55, CD59, CD9, CDADC1, CDC123, CDC16, CDC23, CDC25C, CDC26, CDC37L1, CDC42SE2, CDC5L, CDH2, CDK1 (PMID 28302478)
- CDK5RAP3, CDK7, CDKN2AIP, CDKN3, CDO1, CDS1, CEBPZ, CEBPZOS, CENPC, CENPE, CENPK, CENPQ, CENPU, CENPW, CEP152, CEP20, CEP290, CEP295, CEP43, CEP55, CEP57, CEP57L1, CEP63, CEP70, CEPT1, CETN2, CETN3, CFAP36, CFD, CFDP1, CFI, CHASERR, CHCHD1, CHCHD7, CHD1, CHEK1, CHMP2B, CHMP4A, CHMP4C, CHMP5, CHORDC1, CHST7, CHST9, CIAO2A, CIBAR1, CIP2A, CIRSR, CISD1, CISD2, CKAP2, CKAP2L, CLDN12, CLDN3, CLDND1, CLGN, CLK1, CLK4, CLN5, CLNS1A, CMAS, CMPK1, CMSS1, CMTM6, CMTR2, CNBP, CNEP1R1, CNIH1, CNIH4, CNOT10, CNOT2, CNOT7, CNOT8, CNST, COA5, COCH, COG2, COG3, COG5, COG6, COL5A2, COL9A3, COMMD10, COMMD2, COMMD3, COMMD6, COMMD8, COMTD1, COPB1, COPB2, COPS2, COPS3, COPS4, COPS5, COQ10B, COQ3, COQ5, COX14, COX16, COX17, COX5B, COX6C, COX7A2, COX7A2L, COX7B, COX7C, COXFA4, CP, CPB2, CPED1, CPQ, CPVL, CRBN, CREBL2, CREG1, CRIPT, CRLS1, CRNKL1, CRYZ, CRYZL1, CSDE1, CSE1L, CSNK1G3, CSTA, CSTF1, CSTF3, CTBS, CTDSPL2, CTHRC1, CTNNAL1, CTNNB1, CTSL, CTSV, CUL1, CUL2, CUL5, CUTC, CWC15, CWC22, CWC27, CWF19L1, CWF19L2, CYB5B, CYB5R4, CYCS, CYLD, CYP19A1, CYP3A5, CYP3A7, CYP7A1, CYRIB (PMID 28302478)
- DARS1, DBF4, DBI, DCAF13, DCAF6, DCDC2, DCK, DCLRE1A, DCPH1, DCTN6, DCUN1D1, DCUN1D4, DDIAS, DDIT3, DDO, DDX1, DDX18, DDX3Y, DDX47, DDX5, DDX50, DDX59, DECR1, DEK, DENND4C, DEPDC1, DEPDC1B, DEPDC7, DERA, DERL2, DGAT1, DHRS7, DHX15, DHX29, DHX32, DHX40, DIO1, DIS3, DLD, DLEU1, DLGAP5, DMAC2L, DMGDH, DMXL1, DNA2, DNAAF10, DNAJA1, DNAJB14, DNAJB4, DNAJB9, DNAJC1, DNAJC10, DNAJC19, DNAJC2, DNAJC24, DNAJC7, DNAJC9, DNM1L, DNTTIP2, DOC2A, DONSON, DPH3, DPH5, DPM1, DPP4, DPY30, DRAM2, DRG1, DSN1, DTWD1, DUSP11, DUSP15, DYDC2, DYNC1I2, DYNC2LI1, DYNLT3, EAPP, EBAG9, ECD, ECHDC1, ECI2, ECT2, EEF1A1, EEF1AKMT1, EEF1B2, EEF1E1, EFCAB11, EFCAB7, EGLN1, EID1, EIF1AY, EIF2A, EIF2B3, EIF2S2, EIF3E, EIF3L, EIF3M, EIF4A2, EIF4E, EIF5B, ELAC1, ELF2, ELL3, ELMOD2, ELOVL6, ELP2, ELP4, EMC2, EMC3, EMP3, ENDOG, ENTPD8, ENY2, EPB41L4A-AS1, EPB41L5, EPC1, EPCAM, EPOR, ERAP2, ERBIN, ERCC6L2-AS1, ERCC8, ERGIC2, ERI2, ERP27, ERP29, ESCO1, ESCO2, ESD, ESF1, ETAA1, ETF1, ETFA, ETFDH, ETFRF1, ETNPPL, EVA1B, EXO5, EXOC1, EXOC5, EXOC6, EXOSC3, EXOSC7, EXOSC8, EXOSC9, EXTL2, F10, F11, FABP1, FAIM (PMID 28302478)
- FAM107B, FAM111B, SIRAL1, FAM149B1, FAM162A, FAM171A2, FAM185A, ZBED11, ZBED8, FAM204A, MIMS2, FAM229B, FAM3B, FAM76B, FAM91A1, FANCI, FANCL, FASTKD1, FASTKD2, FASTKD3, FBXL3, FBXL4, FBXL5, FBXO2, FBXO25, FBXO28, FBXO3, FBXO33, FBXO8, FER, FERMT2, FERRY3, FEZ2, FGA, FGB, FGFR1OP2, FGG, FGL1, FH, FIGNL1, FIRRM, FKBP3, FKBPL, FKTN, FLVCR1-DT, FMO5, FNTA, FPGT, FRG1, FRRS1, FRS2, FSAF1, FUNDC1, FXR1, FXYD2, FYTTD1, FZD6, G2E3, GABARAPL1, GABARAPL2, GABPA, GABPB1, GADD45A, GADD45B, GAL3ST1, GALK1, GALK2, GALNT1, GAS2, GAS5, GBE1, GCA, GCC2, GCH1, GCSH, GDAP1, GDI2, GDPD1, GEMIN2, GET1, GFM2, GGCT, GGH, GGNBP2, GGPS1, GHITM, GINM1, GIPC2, GJC2, GK, GLA, GLMN, GLO1, GLOD4, GLT8D1, GLTPD2, GMFB, GMNN, GMPR2, GNAI3, GNL2, GNL3, GNMT, GNPAT, GNPDA2, GOLGA5, GOLT1B, GON7, GOPC, GORAB, GPBP1, GPN1, GPN3, GPR160, GPSM2, GPT, GRPEL1, GSAP, GSKIP, GSTA1, GSTA4, GSTM3, GTF2B, GTF2E2, GTF2F2, GTF2H1, GTF2H3, GTF2H5, GTF3C3, GTF3C6, GTPBP4, GXYLT1, H1-2, H2AC6, H2AJ, H2AZ1, H2AZ2, H3-3B, H3P6, HACD3, HACL1, HADHB, HARS2, HAT1, HAUS1, HAUS2, HAUS4, HAUS6, HBP1, HBS1L (PMID 28302478)
- HDAC11, HDAC2, HDHD2, HELLS, HELQ, HEMK2, HERC4, HEXB, HGD, HHAT, HIBADH, HIBCH, HIGD1A, HIKESHI, HINT3, HLA-F, HLTF, HMGB1, HMGB2, HMGB3, HMGCL, HMGCR, HMGCS1, HMGN1, HMGN3, HMGN4, HMMR, HNMT, HNRNPA1, HNRNPA2B1, HNRNPA3, HNRNPH1, HOOK1, HP, HPF1, HPR, HSBP1, HSD17B11, HSD17B4, HSDL2, HSF2, HSP90AA1, HSP90B1, HSPA13, HSPA8, HSPD1, HYCC1, HYKK, HYLS1, IAH1, ICAM4, ICE2, IDH1, IDI1, IER3IP1, IFI27L2, IFIT1, IFIT5, IFNAR2, IFNGR1, IFRD1, IFT20, IFT25, IFT46, IFT52, IFT56, IFT57, IFT74, IFT80, IFT88, IFTAP, IGBP1, IKBIP, IL10RB, IL18, IL1R2, IL6ST, IMMP1L, ING2, ING3, INO80C, INSIG2, INTS12, INTS13, INTS6, INTS8, IPO5, IPO7, IQCB1, IST1, ISY1, ITFG1, ITGAE, ITGB1, ITGB3BP, JAKMIP2, JKAMP, JMJD1C, KANSL2, KATNA1, KATNBL1, KBTBD3, KCTD17, KCTD3, KCTD6, KDM3A, KGD4, KIAA1586, KIF11, KIF15, KIF18A, KIF20B, KIF23, KIF5B, KIN, KIZ, KLHDC2, KLHL5, KLHL9, KMT5B, KNG1, KNL1, KNSTRN, KNTC1, KPNA5, KRABD4, KRABD5, KRCC1, KRR1, KRT19, KTN1, KYAT3, KYNU, LACTB, LAMP2, LAMTOR3, LAMTOR5, LAP3, LARP1B, LARP6, LARP7, LCA5, LCN15, LDAH, LDHD, LEMD3, LEO1, LEPROT, LGALS1, LGALS2 (PMID 28302478)
- LGALS3, LGALS7B, LIFR, LIN9, LINC02525, LIPA, LITATS1, LLPH, LMBRD1, LPAR6, PLPPR1, LRPPRC, LRR1, LRRC28, LRRC40, LRRCC1, LSM1, LSM5, LTA4H, LTN1, LTV1, LUC7L3, LYPLAL1, LYRM2, LYSET, LYSMD3, LZIC, LZTFL1, M6PR, MAD2L1, MAGT1, MAK16, MAL2, MALT1, MANEA, MAP2K4, MAP2K6, MAP3K13, MAPDA, MAPK6, MAPK8, MAPKAPK5-AS1, MARCHF7, MAT2B, MATN3, MATR3, MBD4, MBIP, MBOAT4, MCEE, MCM6, MCRIP2, MDH1, SAXO6, MDP1, MED21, MED28, MED30, MED31, MED4, MED6, MED8, MELK, METAP2, METRN, METTL14, METTL23, METTL4, METTL6, METTL9, MFAP1, MFAP3, MFN1, MFSD8, MGAT4A, MGME1, MGST3, MIA2, MICOS10, MICU2, MIER1, MIER3, MIOS, MIPOL1, MIS12, MIS18A, MIS18BP1, MITD1, MIX23, MKKS, MKLN1, MLH3, MLLT3, MMADHC, MMUT, MNAT1, MND1, MOB2, MORC3, MORC4, MORF4L1, MORF4L2, MORN2, MPC1, MPHOSPH10, MPHOSPH9, MR1, MRE11, MRFAP1L1, MRPL1, MRPL13, MRPL15, MRPL22, MRPL27, MRPL33, MRPL35, MRPL39, MRPL42, MRPL46, MRPL47, MRPL48, MRPL50, MRPL51, MRPS10, MRPS14, MRPS17, MRPS18C, MRPS22, MRPS31, MSANTD4, MSH2, MSMO1, MSN, MTBP, MTERF1, MTERF2, MTF2, MTFR2, MTIF2, MTIF3, MTM1, MTMR6, MTREX, MTRF1, MTRNR2L6, MTTP, MTURN, MTX2, MXD3, MYL12A (PMID 28302478)
- MYL12B, MYL6, MYNN, MZT1, N4BP2L1, N4BP2L2, NAA20, NAA30, NAA38, NAALAD2, NAB1, NACA, NADK2, NAE1, NAMPT, NAP1L1, NAPG, NARS1, NAT1, NCAPG, NCBP2, NCK1, NCKAP1, NCOA4, NDC80, NDUFA1, NDUFA13, NDUFA2, NDUFA5, NDUFA6, NDUFA8, NDUFA9, NDUFAF5, NDUFAF6, NDUFAF7, NDUFAF8, NDUFB1, NDUFB2, NDUFB3, NDUFB5, NDUFB6, NDUFS1, NDUFS4, NDUFS5, NDUFV2, NECTIN3, NEDD1, NEDD4, NEK2, NEK7, NEMF, NEURL3, NFE2L3, NFU1, NFYB, NGDN, NGLY1, NHLRC3, NHLRC4, NIFK, NIP7, NIPSNAP2, NIPSNAP3A, NIT2, NKAP, NKAPD1, NMB, NMD3, NME7, NMRK1, NOC3L, NOL11, NOL8, NOP58, NPAT, NPC2, NPM1, NPSR1-AS1, NR1D2, NR1H4, NR2C1, NRAS, NRBF2, NRIP1, NRP1, NRTN, NSA2, NSL1, NSMCE2, NSRP1, NSUN6, NT5C3A, NT5DC1, NT5E, NTN4, NUBPL, NUCB2, NUDCD1, NUDCD2, NUDT1, NUDT2, NUDT5, NUDT7, NUDT9, NUF2, NUP107, NUP35, NUP37, NUP42, NUP54, NUSAP1, NXT2, OARD1, OAT, OBI1, ODR4, OGA, OIP5-AS1, OMA1, OPN3, OPTN, ORC3, ORC4, ORC5, ORC6, ORMDL1, OSBPL9, OSER1, OSGEPL1, OSGIN2, OSTC, OTC, OTUD6B, OXNAD1, OXR1, OXSM, P4HA1, PAAF1, PACC1, PAIP1, PAIP2, PAK1IP1, PALS1, PANK2, PANK3, PARK7, PARPBP, PBDC1, PBK, PBLD (PMID 28302478)
- PBXIP1, PCCA, PCGF6, PCID2, PCMT1, PCMTD1, PCNA, PCNX4, PCTP, PDCD10, PDCD4, PDCL, PDCL3, PDE3B, PDHB, PDP1, PDS5B, PDZK1, PECR, PEX1, PEX11A, PEX13, PEX2, PEX3, PEX39, PFDN4, PFDN5, PGAP3, PGC, PGGT1B, PGM2, PGM3, PHAX, PHF14, PHF6, PHTF2, PHYH, PI4K2B, PIBF1, PIGA, PIGB, PIGC, PIGF, PIGH, PIGK, PIGN, PIK3AP1, PIK3C3, PIK3CA, PIN4, PIP5K1B, PJA1, PJA2, PLA2G12B, PLAAT3, PLEKHA3, PLEKHA5, PLEKHF2, PLGRKT, PLIN5, PLK2, PLK4, PLOD2, PLRG1, PLS1, PLS3, PMPCB, PMS1, PMVK, PNISR, PNP, PNPLA8, PNPT1, PNRC2, POFUT3, POGLUT1, POGLUT2, POLB, POLD4, POLE2, POLE4, POLG2, POLI, POLR1F, POLR1H, POLR2B, POLR2G, POLR2M, POLR3F, POLR3K, POMP, PON2, PON3, POP5, POT1, PPA1, PPA2, PLPP1, PPCS, PPHLN1, PPIC, PPIG, PPIL3, PPIL4, PPIP5K2, PPP1CB, PPP1CC, PPP1R2, PPP1R21, PPP2CA, PPP2R1B, PPP2R3C, PPP2R5A, PPP2R5C, PPP4R2, PPP4R4, PPWD1, PRDX1, PRDX3, PRELID2, PRELID3B, PRIM1, PRIM2, PRKAG1, PRKD3, PRMT3, PROCR, PRORP, PROS1, PRP4K, PRPF18, PRPF39, PRPF40A, PRXL2A, PSIP1, PSMA1, PSMA2, PSMA3, PSMA3-AS1, PSMA4, PSMA5, PSMB1, PSMB7, PSMB9, PSMC1, PSMC2, PSMC6, PSMD10, PSMD12, PSMD14 (PMID 28302478)
- PSMD6, PSMD7, PSTK, PTCD3, PTEN, PTER, PTPN2, PTPN4, PTRH2, PUM3, PUS10, PUS7L, PWP1, QNG1, QRSL1, QSOX1, RAB13, RAB17, RAB18, RAB1A, RAB23, RAB28, RAB3GAP1, RAB3IP, RAB40B, RAB8B, RAB9A, RABEP1, RABGGTB, RABL3, RAD17, RAD51AP1, RAD51C, RAD54B, RALGPS2, RAMAC, RAN, RANBP6, RAP1A, RAP1B, RARS1, RARS2, RASSF8, RB1CC1, RBAK, RBBP7, RBBP8, RBBP8NL, RBIS, RBKS, RBM18, RBM3, RBM34, RBM39, RBM41, RBM7, RBM8A, RBMX2, RBP1, RBP2, RBPJ, RBX1, RCAN1, RCHY1, RCN2, RDH12, RECQL, REEP5, REEP6, RESF1, REV1, REX1BD, RFC1, RFC3, RFC4, RGN, RHBDL1, RIDA, RIGI, RINT1, RIOK2, RIOK3, RIPK2, RIT1, RLIG1, RMDN1, RMI1, RMND1, RMP64, RNASE4, RNASEH2B, RNF113A, RNF128, RNF13, RNF139, RNF141, RNF146, RNF170, RNF181, RNF19A, RNF215, RNF6, RNF8, RNFT1, RNPC3, RO60, ROCK1, ROMO1, RP2, RPA3, RPAIN, RPAP2, RPAP3, RPE, RPF1, RPGR, RPL11, RPL14, RPL21, RPL21P28, RPL22, RPL22L1, RPL23, RPL26, RPL30, RPL31, RPL34, RPL36A, RPL36AL, RPL39, RPL4, RPL41, RPL5, RPL6, RPL7, RPL7L1, RPL9, RPP14, RPP40, RPRD1A, RPS12, RPS15A, RPS27A, RPS27L, RPS29, RPS3A, RPS4Y1, RPS6, RPS6KC1, RPS7 (PMID 28302478)
- RPSA, RRAS2, RRM1, RRM2B, RRN3, RSL24D1, RSRC1, RSRC2, RTCA, RTKN2, RTN4IP1, RWDD2A, RWDD3, RWDD4, RYK, S100A13, S100A14, S100A6, SAA4, SAAL1, SACM1L, SAMTOR, SAP18, SAP30L, SAR1A, SARNP, SASS6, SAT1, SBDS, SBDSP1, SC5D, SCAMP1, SCARNA2, SCARNA9, SCCPDH, SCFD1, SCGN, SCLT1, SCML1, SCOC, SCP2, SCYL2, SCYL3, SDCBP, SDF2, SDHAF2, SDHD, SEC11A, SEC11C, SEC14L2, SEC22A, SEC22B, SEC61G, SEC62, SECTM1, SELENOF, SELENOH, SELENOK, SELENOP, SELENOS, SELENOT, SEM1, SENP7, SEPSECS, SEPTIN7, SERGEF, SERINC1, SERPINA7, SERPINB1, SERPINB6, SERPINI1, SERTAD1, SESN1, SETD4, SETD9, SF3B1, SF3B6, SFT2D1, SGCE, SGMS2, SGO2, SH3BGRL, SH3YL1, SHLD1, SHLD2, SHOC2, SIVA1, SKIC3, SKIC8, SKP1, SLC16A10, SLC25A12, SLC25A17, SLC25A20, SLC25A24, SLC25A26, SLC25A29, SLC25A36, SLC25A46, SLC27A2, SLC27A5, SLC2A2, SLC30A1, SLC30A6, SLC30A9, SLC31A2, SLC35A1, SLC35A5, SLC35B3, SLC37A3, SLC38A4, SLC38A6, SLC38A9, SLC39A10, SLC39A6, SLC40A1, SLC44A3, SLC66A3, SLC6A12, SLC6A14, SLCO4A1, SLCO4A1-AS1, SLCO4C1, SLF1, SLK, SLU7, SMC2, SMC3, SMC6, PPP4R3B, SMIM14, SMIM15, SMIM20, TZMP1, SMIM3, SMIM30, SMIM7, SMIM8, SMLR1, SMPDL3A, SMURF2, SMYD2, SMYD3, SNHG1, SNHG33, SNHG5, SNHG6, SNHG8, SNORA12, SNORC (PMID 28302478)
- SNORD23, SNRPA1, SNRPD1, SNRPD3, SNRPE, SNRPF, SNW1, SNX10, SNX13, SNX14, SNX2, SNX24, SNX25, SNX4, SNX5, SNX6, SNX7, SOAT1, SOCS2, SOCS5, SOD1, SOD2, SOWAHD, SOX4, SP3, SPAG16, SPART, SPATA24, SPATA7, SPC25, SPCS2, SPDL1, SPICE1, SPINK1, SPON2, SPPL2A, SPTLC1, SQOR, SRD5A3, SREK1IP1, SRFBP1, SRP14, SRP54, SRP72, SRP9, SRPRB, SRRD, SRSF3, SRSF5, SRSF7, SS18L2, SSB, SSBP1, SSX2IP, STAG1, STAG2, STEAP1, STK17A, STK3, STK38L, STMN1, STOX1, STRBP, STRN3, STX12, STX7, STX8, STXBP3, STXBP4, STXBP6, SUB1, SUCLA2, SUCLG1, SUCO, SUGT1, SULT2A1, SUMO1, SURF1, SUV39H2, SVBP, SVIP, SYF2, SYNC, SYPL1, TAF1B, TAF1D, TAF2, TAF7, TAF9, TAF9B, TANK, TAPT1, TARBP1, TARS1, TARS3, TASP1, TAX1BP1, TBC1D10C, TBC1D12, TBC1D15, TBC1D19, TBC1D23, TBC1D31, TBC1D8B, TBCEL, TBK1, TBL1XR1, TBPL1, TCAIM, TCEA1, TCEAL4, TCEAL8, TCP11L2, TDG, TDP2, TDRD3, TDRP, TERF1, TF, TFAM, TFB1M, TFB2M, TFF3, TFPI, TGDS, TGM1, THAP12, THAP6, THAP9, THAP9-AS1, THOC1, THOC3, THUMPD1, THUMPD2, THYN1, TIA1, TIFA, TIGAR, TIMM17A, TIMM21, TIMMDC1, TIPIN, TIPRL, TM2D1, TM2D2, TM2D3, TM4SF5, TM9SF3, TMA16, TMBIM4 (PMID 28302478)
- TMCO1, TMED6, TMEM106B, TMEM106C, TMEM117, TMEM121, TMEM123, TMEM126A, TMEM126B, TMEM135, TMEM140, TMEM14A, TMEM14C, TMEM160, TMEM161B, TMEM167A, TMEM167B, TMEM182, FAABTP, TMEM208, TMEM237, TMEM242, TMEM256, TMEM38B, TMEM45B, TMEM50B, TMEM59, TMEM60, TMEM64, TMEM68, TMEM70, TMEM87A, TMEM9B, TMF1, TMPRSS2, TMPRSS3, TMSB10, TMSB4X, TMTC3, TMX1, TMX3, TNFAIP8, TNFSF10, TNKS2, TNNC1, TNNI3, TNPO1, TOM1L1, TOMM7, TOMM70, TOP2A, TOP2B, TOPORS, TP53I13, TP53INP1, TPGS1, TPMT, TPRKB, TRA2A, TRA2B, TRAM1, TRAPPC11, TRAPPC13, TRAPPC4, TRAPPC6A, TRAPPC6B, TRAPPC8, TRIAP1, TRIM10, TRIM13, TRIM15, TRIM23, TRIP4, TRIQK, TRIT1, TRMO, TRMT10A, TRMT10C, TRMT11, TRMT1L, TRMT5, TRMT61B, TRNT1, TRPC1, TSG101, TSN, TSNAX, TSPAN1, TSPAN13, TSPAN6, TSPAN8, TTC1, TTC12, TTC14, TTC21B, TTC32, TTC33, TTC39B, TTK, TTPA, TUBA1A, TUBD1, TUBE1, TVP23B, TWF1, TWSG1, TXLNGY, TXN, TXNDC12, TXNDC17, TXNDC9, TXNRD3, TYW3, UACA, UAP1, UBA2, UBA3, UBA5, UBA6, UBA7, UBD, UBE2B, UBE2E1, UBE2Q2, UBE2T, UBE2V2, UBE2W, UBE3D, UBL3, UBL5, UBLCP1, UBR1, UBR3, UBXN4, UBXN8, UCHL3, UCHL5, UEVLD, UFC1, UFL1, UFM1, UFSP2, UGGT2, UGP2, UGT2A3, UGT2B10, UGT2B4, UGT2B7, UMAD1, UMPS (PMID 28302478)
- UNC50, UPF2, UPF3A, UPF3B, UQCRB, UQCRC2, UQCRH, URB1-DT, URI1, USO1, USP1, USP12, USP15, USP16, USP25, USP33, USP47, USP53, USP8, USPL1, UTP14A, UTP15, UTP18, UTP23, UTP6, VAMP4, VAMP7, VAMP8, VBP1, VDAC3, VEZT, VIM, VMA22, VMP1, VNN1, VPS26A, VPS29, VPS35, VPS36, VPS45, VPS4B, VPS50, VPS54, VPS8, VRK1, VRK2, VSNL1, VTA1, VTI1B, WASHC3, WASHC4, WBP1, WBP4, WDCP, WDHD1, WDR12, WDR19, WDR3, WDR41, WDR48, WDR70, WDR75, WDR89, WHR1, WRN, WWP1, XPO1, XRCC5, XRCC6, XRN2, YIPF1, YIPF4, YIPF5, YIPF6, YME1L1, YPEL5, YTHDC2, ZBED5, ZBTB1, ZBTB11, ZBTB41, ZBTB46, ZBTB6, TSLIG1, ZC2HC1A, ZC2HC1C, ZC3H15, ZCCHC10, ZCCHC17, ZCCHC9, ZCRB1, ZDHHC13, ZDHHC17, ZDHHC2, ZDHHC20, ZEB1, ZFAND1, ZFAND6, ZFAS1, ZFP1, ZFYVE16, ZHX1, ZMAT2, ZMPSTE24, ZMYM2, ZMYM6, ZNF12, ZBTB35, ZNF133, ZNF138, ZNF140, ZNF143, ZNF146, ZNF189, ZNF195, ZNF223, ZNF227, ZNF24, ZNF267, ZNF268, ZNF271P, ZNF277, ZNF280D, ZNF30, ZNF32, ZNF322, ZNF326, ZNF329, NOAZFP, ZNF33B, ZNF440, ZNF451, ZNF480, ZNF503-AS2, ZNF507, ZNF518A, ZNF563, ZNF567, ZNF57, ZNF585A, ZNF614, ZNF615, ZNF638, ZNF639, ZNF644, ZNF678, ZNF680, ZNF69, ZNF7, ZNF708 (PMID 28302478)
- ZNF761, ZNF816, ZNF883, ZNF92, ZNG1A, ZNG1B, ZNG1E, ZNHIT3, ZRANB2, ZRANB3, ZSCAN16, ZSCAN26, ZSCAN9, ZUP1, ZW10, ZWILCH, ZWINT, ZZZ3 (PMID 28302478)

Dicrotophos results in increased expression of mRNA:
- AAK1, AARS2, ABCC1, ABCC2, ABCC5, ABCD1, ABCF1, ABHD14B, ABHD16B, ABL1, ABTB2, ACACA, ACACB, ACKR2, ACLY, ACSL6, ACTA1, ACTA2, ACTB, ACTG1, ACTMAP, ACTN1, ADAM11, ADAMTSL4, ADAR, ADCY7, ADCY9, ADD1, ADGRG3, ADGRL1, ADORA2A-AS1, AFAP1, AFF1, AGO1, AGO2, AGPAT1, AHDC1, AHNAK, AIMP2, AJM1, AKAP13, AKNA, ALAS1, ALKBH1, ALPG, AMBRA1, AMER1, AMOT, AMPD2, ANK1, ANKFY1, ANKRD11, ANKRD13B, ANKRD17, ANKRD52, ANKS1A, ANO7, ANPEP, ANXA11, AP1B1, AP2A2, AP3D1, APEX2, APOB, ARAF, ARCN1, AREL1, ARHGAP1, ARHGAP17, ARHGAP32, ARHGAP35, ARHGAP39, ARHGDIA, ARHGEF11, ARHGEF2, ARID1A, ARID1B, ARID3A, ARID3B, ARSB, ASAP1, ASB16-AS1, ASCC2, ASH1L, ASXL2, ATAT1, ATF6B, ATF7, ATG2A, ATN1, ATP11A, ATP13A1, ATP2A2, ATP2B2, ATP2B4, ATP8B2, ATXN2, ATXN2L, AURKC, B4GALNT1, B4GALNT3, B4GALT5, BAG3, BAG6, BAHCC1, BAHD1, BAIAP2L2, BATF2, BAZ2A, BBS1, BCL2L11, BCL3, BCL6, BCL9, BCL9L, BCOR, BCORL1, BCR, BEND3, BET1L, BHLHA15, BICD2, BICRA, BICRAL, BLTP3A, BPIFB2, BRD3, BRD4, BABAM2, BRPF1, BRPF3, BSN, PRMT2IP, C19orf47, C1orf226, C1QTNF6, C21orf58, C2CD2L, C2CD3, C9orf152, CABIN1, CABLES2, CACNA1H, CAD, CAMSAP1, CAMSAP3, CAMTA2, CAPN15, CASC3, CASKIN2 (PMID 28302478)
- CASP2, CASZ1, CBARP, CBFA2T2, CBL, CBLL1, CBLN3, CBX2, CBX6, CCDC120, CCDC163, CCDC183-AS1, CCDC200, CCDC8, CCDC88C, CCDC92, CCDC97, CCN2, CCNF, CCNK, CD22, CDC20, CDC25B, CDC42BPB, CDC42EP1, CDC45, CDIP1, CDK12, CDK18, CDK2AP2, CEACAM1, CELSR2, CELSR3, CEMIP, CEP170B, CEP250, CFAP74, CGNL1, CHAMP1, CHD3, CHD4, CHD6, CHD7, CHD8, CHERP, CHST3, CIC, CIRBP-AS1, CIT, CIZ1, CLASP1, CLCN6, CLDN11, CLEC16A, CLEC2L, CLPB, CLUH, CLUHP3, CMIP, CNDP2, CNKSR1, CNN2, CNNM1, CNNM4, CNOT1, CNOT3, CNOT4, CNTNAP1, COL27A1, COL4A2, COPG1, COPS7B, COX10, CPLX2, CPN2, CPSF7, CRACD, CRAMP1, CREB3L2, CREBBP, CRTC1, CRTC3, CRYAA, CRYBG2, CS, CSK, CSNK2B, CTBP1-DT, CTC1, CTDNEP1, CTNS, CYP1A1, CYP1A2, CYP24A1, DAB2IP, DAG1, DAGLA, DAXX, DBF4B, DCAKD, DDI2, DDX39A, DEDD, DENND1A, DENND2B, DENND4B, DEPP1, DFFB, DGCR8, DGKD, DHDDS, DHX34, DHX37, DIAPH1, DIP2A, DIP2B, DIS3L2, DLG5, DLGAP4, DMWD, DNAAF5, DNAJC11, DNHD1, DNM1P41, DNMT1, DNMT3B, DOCK5, DOCK6, DOT1L, DPAGT1, DPF2, DPH2, DPM2, DPP9, DROSHA, DSP, DTX3L, DUSP7, DUSP8, DVL3, DYNC1H1, DYNLRB1, E2F7, E2F8, ECE1, EEF2K, EEF2KMT, EEPD1, EFHD1, EFNA2 (PMID 28302478)
- EGFR, EGR1, EHMT1, EHMT2, EIF1AD, EIF4G1, ELF4, ELK1, ELOA, EMC1, EME2, ENG, ENPP7, ENTREP3, EP300, EP400, EPAS1, EPB41L1, EPB41L2, EPN1, EPPK1, ERC1, ERRFI1, ESPL1, ESRP2, ETS2, ETV4, ETV5, ETV6, EVC, EVPL, F5, FAAP100, FAM120A, FAM168A, FAM193A, FAM219A, FAM222B, FAM234B, SACK1G, SACK1H, FAM86C1P, FAM86DP, FAM86EP, FARP1, FASN, FAT1, FBRS, FBRSL1, FBXL18, FBXO41, FBXO46, FCGBP, FEM1A, FERMT1, FGFRL1, FHIP1A, FHL3, FKBP11, FLII, FLNA, FLNB, FN1, FNBP1, FNDC3B, FOSL1, FOXA1, FOXJ2, FOXK1, FOXK2, FOXM1, FOXO1, FOXP4, FOXRED2, FRAS1, FRS3, FSCN1, FST, FTL, FTO, FURIN, FYCO1, GAB2, GABRE, GAL3ST2, GATA2, GATA4, GATAD2A, GATAD2B, GBF1, GCN1, GDF15, GEMIN4, GEMIN5, GGA3, GLUD1P3, GM2A, GNL3L, GOLGA3, GON4L, GOT1, GOT2, GPATCH8, GPI, GPR3, GPR75, GPRC5B, GPRIN1, GRAMD1A, GREB1, GRIN2D, GSE1, GTF3C1, GTPBP1, GTPBP3, GTSE1, GYS1, H19, H4C3, H6PD, HAGLR, HAMP, HASPIN, HCFC1, HDAC4, HDAC7, HECTD4, HEG1, HELZ, HERC1, HERC2, HIC2, HIF3A, HIP1, HIPK2, HIVEP1, HIVEP2, HK2, HNF1A-AS1, HNF1B, HNF4A, HNRNPUL1, HOXD1, HS3ST3B1, HSD11B2, HSF1, HSPA1A, HSPG2, HTT, HUWE1 (PMID 28302478)
- HYOU1, ICAM1, IFFO2, IFITM3, IFT140, IFT172, IGF1R, IGF2, IGF2BP1, IGF2R, IGSF1, IKZF4, IL1RN, ILF3, IMPDH1, INCENP, INHBE, INPP5D, INPP5E, INTS1, INTS3, IPO4, IPO9, IQCE, IQGAP3, IQSEC1, IRAK2, IRGQ, IRS1, ISG20L2, ISL2, ITPK1, ITPR1, JAG1, JRK, KANK2, KANSL3, KAT6A, KAT6B, KAT7, KATNB1, KATNIP, KAZN, KCNC3, KCNJ10, KCTD15, KDM2A, KDM2B, KDM3B, KDM5C, KDM6B, KHSRP, KIAA1217, KIAA1549, KIAA1656, KIAA1671, KIF18B, KIF5A, KLC2, KLF10, KLF13, KLF16, KLF3-AS1, KMT2A, KMT2B, KMT2C, KMT2D, KRI1, KSR1, KXD1, LAMA5, LARP1, LARP4B, LATS1, LBX2-AS1, LCOR, LDLR, LENG8, LEPR, LETM1, LIG1, LIG3, LIMD1, LIMK1, LINC00174, LINC00265, LINC00319, LINC00665, LINC00668, LINC00685, LINC00999, LINC01000, LINC01061, LINC01160, LINC01278, LINC01347, LINC02693, LMTK2, LONP1, LOX, LPP, LRFN3, LRP1, LRP4, LRP5, LRP5L, LRP8, LY6G5B, MACF1, MAFG, MAFIP, MAGED1, MAML1, MAP2K3, MAP2K7, MAP3K14, MAP3K9, MAP4, MAP7D1, MAPK1IP1L, MAPK8IP3, MAPKBP1, MAPRE2, MAPT, MARF1, MARK2, MARK4, MARS2, MAST2, MAST3, MAST4, MAT2A, MAVS, MAZ, MBD6, MCCC2, MCF2L-AS1, MCM3AP, MDC1, MDN1, MECP2, MED12, MED13L, MED14, MED15, MED16, MED24, MED25, MED27, MEF2D (PMID 28302478)
- MEGF8, MEN1, MGA, MGRN1, MICAL3, MICALL1, MIDEAS, MIDN, MIER2, MILIP, MINK1, MIXL1, MKI67, MLLT1, MLLT6, MLXIP, MLXIPL, MMACHC, MNT, MOB3A, MOGAT3, MORC2, MPI, MPRIP, MPV17L, MPZ, MRTFA, MRTFB, MTA1, MTCL2, MTF1, MTOR, MTSS2, MVB12B, MYADM, MYBBP1A, MYBL2, MYC, MYH10, MYH14, MYH9, MYL9, MYO18A, MYO9B, MYORG, MYPOP, MYRF, NAA40, NAA60, NAA80, NACC1, NACC2, NALF2, NAT10, NAV2, NBEAL2, NBPF1, NCAPD2, NCDN, NCKAP5L, NCKIPSD, NCLN, NCOA2, NCOA6, NCOR1, NCOR2, NCR3LG1, NDE1, NDST1, NES, NEURL4, NF2, NFATC2, NFIC, NFIX, NFRKB, NHSL1, NHSL3, NID1, NISCH, NKD1, NLRC5, NLRP1, NOC2L, NOCT, NOL4L, NOL6, NOL9, NOLC1, NOP14, NOP14-AS1, NOS1AP, NOTCH1, NOTCH2, NPAS2, NPC1L1, NPIPA1, NPIPB3, NPRL3, NR0B2, NR1D1, NR2C2, NR2F1, NR2F2, NR4A1, NR6A1, NRP2, NUDC, NUDT19, NUMA1, NUP188, NUP210, NUP214, NUP62, NUP93, NXF1, OAS3, ODF2, OGDH, ORC1, OSBPL3, OSMR, OTX1, P2RY6, PABPC4, PACS1, PAK4, PANX2, PARS2, PATL1, PCGF2, PCIF1, PCNX3, PDCD11, PDE4A, PDGFRB, PDP2, PDPR, PDZD7, PEAK1, PEG10, PEG3, PELP1, PER1, PER2, PER3, PFAS, PGAM5, PHACTR4, PHC1 (PMID 28302478)
- PHC3, PHETA1, PHF12, PHF19, PHF8, PHLDB1, PHRF1, PIAS4, PIEZO1, PIGT, PIGZ, PIK3C2B, PIK3CD, PIK3R2, PIP4K2C, PIP5K1C, PITPNA, PITPNM2, PITRM1, PKD1, PKD1L2, PKD1P1, PKM, PLAGL2, PLCB3, PLCD4, PLCG1, PLCXD1, PLD6, PLEC, PLEKHA6, PLEKHA7, PLEKHG2, PLEKHH1, PLEKHM1, PLEKHO2, PLIN4, PLK1, PLK3, PLOD3, PLP2, PLXNA1, PLXND1, PML, PMS2P9, PNPLA3, PNPO, POGZ, POLE, POLR1A, POLR1G, POLR2A, POM121, POM121C, POU2AF1, POU2AF2, PPARD, PPFIA3, PPIL2, PPM1H, PPME1, PPP1R13B, PPP1R26, PPP2R2C, PPP6R1, PPRC1, PRAG1, PRCC, PRDM10, PRDM11, PRDM15, PRDX2, PRICKLE3, PRIMA1, PRKACA, PRKCA, PRKCSH, PRKD2, PRKDC, PROSER1, PROSER3, PRPF19, PRPF8, PRR12, PRR14, PRR14L, PRR22, PRR3, PRRC1, PRRC2A, PRRC2B, PRRC2C, PSMC4, PSME3, PSMF1, PTBP1, PTGFRN, PTK2B, PTPN18, PTPN23, PTPRF, PTPRS, PTPRU, PTX4, PVR, NECTIN1, PXN, QSOX2, R3HDM1, R3HDM2, RAB3A, RAB8A, RABL2B, RAD23A, RAD54L2, RAI1, RALGAPA2, RANBP10, RAP1GAP, RAP1GAP2, RAPGEF1, RAPH1, RARA, RAVER1, RBM14, RBM19, RBM33, RBPMS, RCC2, RCOR1, RELA, RERE, REXO1, RFFL, RFX1, RGP1, RGS3, RHBDD1, RHOBTB2, RHOF, RIN3, RIPOR1, RNF207, RNF208, RNF213, RNF26, RNF39, RNF44, ROBO1, RPAP1 (PMID 28302478)
- RPH3AL, RPRD2, RPTOR, RRBP1, RREB1, RRP1, RRP12, RRP1B, RRP7BP, RTL10, RTN4RL2, RUBCN, RUNX1, RUSC2, RXRA, SALL1, SALL2, SAMD10, SAMD4A, SAMD4B, SAP130, SAP25, SARS2, SATB2, SBF1, SBNO2, SCAF1, SCAF4, SCAF8, SCAMP2, SCAMP4, SCARB1, SCML2, SCNN1A, SCRIB, SEC14L4, SEC16A, SEC24C, SEC31A, SELENON, SEMA3G, SEMA4G, SEMA6A, SEPTIN9, SERPINB9, SERPINE1, SERTAD2, SETD1A, SETD1B, SETD5, SF1, SF3A1, SF3A2, SF3B3, SF3B4, SFXN2, SGK1, SGK2, SH2B3, SH2D2A, SH3BP1, SH3BP2, SH3BP4, SH3PXD2A, SH3PXD2B, SHANK2, SHANK3, SHROOM1, SHROOM2, SHTN1, SIDT2, SIK2, SIK3, SIMC1, SIN3B, SIPA1L1, SIPA1L3, SKI, SLC20A2, SLC23A2, SLC24A1, SLC25A23, SLC25A25-AS1, SLC27A4, SLC29A2, SLC2A1, SLC35A4, SLC35D4, SLC35E1, SLC35E2A, SLC35E2B, SLC35F6, SLC36A1, SLC38A12, SLC38A7, SLC48A1, SLC5A6, SLC6A8, SLC7A1, SLC7A10, SLC7A5, SLC9A1, SLC9A8, SLX4, SMARCA4, SMC1A, SMCR8, SMG5, SMG6, SMG7, SMPD4, SMTN, SMURF1, SNHG17, SNHG20, SNRNP200, SNX27, SNX8, SOCS1, SOCS7, SORBS3, SOX12, SOX13, SOX18, SOX7, SOX9, SP2, SPATA13, SPATA2, SPDYE7P, SPEN, SPN, SPRED2, SPRY4, SPTAN1, SPTBN1, SPTBN2, SRARP, SRCAP, SREBF2, SRGAP1, SRGAP2, SRM, SRPRA, SRRM1, SRRM2, SRRT, SSH1, SSH2, SSTR5 (PMID 28302478)
- SSTR5-AS1, ST3GAL2, ST7-AS1, STAG3L2, STAG3L3, STK35, STK36, STX1B, SULF2, SUPT5H, SUPT6H, SUV39H1, SYMPK, SYN1, SYN3, SYNJ2, SYNM, SYT7, SYVN1, SZT2, TACC2, TAF15, TAF3, TAF4, TAF6, TAPBP, TBC1D14, TBC1D16, TBC1D24, TBKBP1, TBL1X, TBX3, TCF20, TCF3, TCF7L1, TCF7L2, TCOF1, TCTA, TCTN2, TENT4A, TERT, TET1, TET3, TFE3, TFG, TGFB1, TGFBR3, TGFBRAP1, TGIF2, THBS1, THPO, TICAM1, TICRR, TIRAP, TJP1, TLE3, TLN1, TLN2, TMEM106A, TMEM131, TMEM143, TMEM147-AS1, TMEM184B, TMEM198B, TMEM201, TMEM209, TMEM214, TMEM265, TMEM268, TMEM43, TMEM94, TNFRSF21, TNPO2, TNRC18, TNRC6B, TNRC6C, TNS2, TNS3, TOB2, TONSL, TOP3B, TP53, TP53INP2, TPP1, TRAF7, TRAM2, TRAP1, TRAPPC9, TRIM14, TRIM28, TRIM56, TRIO, TRRAP, TSC2, TSHZ1, TSPAN14, TTBK1, TTC28, TTLL12, TTLL4, TTPAL, TTYH3, TULP3, TULP4, TWNK, UAP1L1, UBALD1, UBAP2, UBAP2L, UBE2D4, UBE2G2, UBE2O, UBE2V1, UBOX5, UBQLN4, UBR4, UBTF, UCP2, UNC13B, UNC13D, UNKL, UPF1, URB1, USB1, USF3, USH1C, USP10, USP2, USP22, USP36, USP54, UTRN, VAC14, VAMP2, VARS1, VDR, VPS13D, VPS4A, VPS52, VPS53, VPS9D1-AS1, VWCE, WASF1, WASF2, WASH5P, WBP11, WBP2, WDR4, WDR5, WDR62 (PMID 28302478)
- WDR81, WFS1, WHRN, WIPF2, WIZ, WNK1, WNK2, WNK4, WWC3, WWP2, WWTR1, XPO5, XPO6, XYLB, YBX2, YBX3, YEATS2, YLPM1, YTHDF1, ZAN, ZBED3, ZBED4, ZBTB2, ZBTB39, ZBTB40, ZBTB45, ZBTB47, ZBTB7A, ZC3H18, ZC3H3, ZC3H4, ZC3H7B, ZCCHC14, ZDHHC8, ZFAT, ZFHX3, ZFP36, ZFP36L1, ZFP36L2, ZFP41, ZFP64, ZFPM1, ZFYVE26, ZHX2, ZHX3, ZKSCAN1, ZKSCAN8, ZMIZ1, ZMIZ2, ZMYM3, ZMYND8, ZNF106, ZNF142, ZNF213, ZNF275, ZNF296, ZNF318, ZNF331, ZNF335, ZNF384, ZNF385B, ZNF445, ZNF500, ZNF512B, ZNF516, ZNF526, ZNF587, ZNF592, ZNF609, ZNF628, ZNF629, ZNF646, ZNF70, ZNF703, ZNF710, ZNF746, ZNF747, ZNF764, ZNF777, ZNF827, ZNF865, ZNRF3, ZSCAN22, ZSWIM1, ZYX (PMID 28302478)

Dicrotophos results in decreased expression of protein:
- BCL2, ERCC8 (PMID 28302478)

Dicrotophos metabolite results in decreased activity of protein:
- ACHE (PMID 30625376)

Dicrotophos results in decreased activity of protein:
- ACHE (PMID 33720374)

Dicrotophos results in increased expression of protein:
- BAX (PMID 28302478)

Dicrotophos metabolite affects the activity of protein:
- TP53 (PMID 35435491)

Interactions in context:
- asoxime chloride inhibits the reaction [dicrotophos results in decreased activity of ACHE protein] (PMID 8783813)
- HLo 7 inhibits the reaction [dicrotophos results in decreased activity of ACHE protein] (PMID 8783813)
- Obidoxime Chloride inhibits the reaction [dicrotophos results in decreased activity of ACHE protein] (PMID 8783813)
- pralidoxime inhibits the reaction [dicrotophos results in decreased activity of ACHE protein] (PMID 8783813)
- Acetylcysteine inhibits the reaction [dicrotophos results in decreased expression of ERCC8 protein] (PMID 28302478)
- ERCC8 protein results in decreased susceptibility to dicrotophos (PMID 28302478)

Effects on cell and tissue processes:
- dicrotophos results in increased positive regulation of cell death, in Hep G2 Cells (PMID 28302478)
- Acetylcysteine inhibits the reaction [dicrotophos results in decreased positive regulation of mitochondrial membrane potential], in Hep G2 Cells (PMID 28302478)
- dicrotophos results in decreased positive regulation of mitochondrial membrane potential, in Hep G2 Cells (PMID 28302478)
- ERCC8 protein inhibits the reaction [dicrotophos results in decreased positive regulation of mitochondrial membrane potential], in Hep G2 Cells (PMID 28302478)
- dicrotophos results in increased positive regulation of reactive oxygen species biosynthetic process, in Hep G2 Cells (PMID 28302478)
- dicrotophos results in increased protein lipidation involved in autophagosome assembly, in Hep G2 Cells (PMID 28302478)
- dicrotophos results in increased regulation of cell cycle, in Hep G2 Cells (PMID 28302478)
